Defb20 mouse PMID:33060057
GO-CAM causal activity model. Organism: Mus musculus.

Steps, upstream to downstream:
1. activity of Defb20 [direct assay: PMID 33060057]
   is causally upstream of or within response to stimulus [direct assay: PMID 33060057]
2. activity of Defb20 [direct assay: PMID 33060057]
   is causally upstream of or within step 3 (response to wounding) [direct assay: PMID 33060057]
3. response to wounding
   occurs in: epididymis [PMID 33060057]

Gene products: Defb20